polymyxin B biosynthetic gene cluster from Paenibacillus polymyxa (MIBiG BGC0001153)

Organism: Paenibacillus polymyxa (NCBI taxon 1406)
Biosynthetic class: NRPS, Type I (thioesterases pmxB (Type I); release by macrolactamization)
Locus: JN660148.1, positions 1-40826. Evidence linking the locus to the compound: Knock-out studies
Annotation: completeness unknown, quality questionable.

Compounds
- polymyxin B: C56H98N16O13, 1202.7499 Da; SMILES CCC(C)CCCCC(=O)N[C@@H](CCN)C(=O)N[C@@H]([C@@H](C)O)C(=O)N[C@@H](CCN)C(=O)N[C@H]1CCNC(=O)[C@@H](NC(=O)[C@@H](NC(=O)[C@@H](NC(=O)[C@@H](NC(=O)[C@H](NC(=O)[C@@H](NC1=O)CCN)CC2=CC=CC=C2)CC(C)C)CCN)CCN)[C@@H](C)O; bioactivity: antibacterial, surfactant; database ids pubchem:9833652

Genes, in cluster order
- pmxA (AEZ51516.1; 4918 aa, + strand): pmxA. role: scaffold biosynthesis; domain order AMP-binding - PCP - Epimerization - TIGR01720 - Condensation_DCL - AMP-binding - PCP - Condensation_LCL - AMP-binding - PCP - Condensation_LCL - AMP-binding - PCP - Condensation_LCL
- pmxB (AEZ51517.1; 1102 aa, + strand): pmxB. role: scaffold biosynthesis; domain order AMP-binding - PCP - Thioesterase
- pmxC (AEZ51518.1; 608 aa, + strand): pmxC. role: transport (shown by knock-out)
- pmxD (AEZ51519.1; 577 aa, + strand): pmxD. role: transport (shown by knock-out)
- pmxE (AEZ51520.1; 6273 aa, + strand): pmxE. role: scaffold biosynthesis (shown by knock-out); domain order Condensation_Starter - AMP-binding - PCP - Condensation_LCL - AMP-binding - PCP - Condensation_LCL - AMP-binding - PCP - Epimerization - TIGR01720 - Condensation_DCL - AMP-binding - PCP - Condensation_LCL - AMP-binding - PCP - Condensation_LCL

Assembly line
Module 0 on pmxE (NRPS type1): condensation (Starter) - adenylation selecting 2,4-diaminobutyric acid [Sequence-based prediction]
Module 1 on pmxE (NRPS type1): condensation (LCL) - adenylation selecting threonine [Sequence-based prediction]
Module 2 on pmxE (NRPS type1): condensation (LCL) - adenylation selecting 2,4-diaminobutyric acid [Sequence-based prediction] - epimerase
Module 3 on pmxE (NRPS type1): condensation (DCL) - adenylation selecting 2,4-diaminobutyric acid [Sequence-based prediction]
Module 4 on pmxE (NRPS type1): condensation (LCL) - adenylation selecting 2,4-diaminobutyric acid [Sequence-based prediction]
Module 6 on pmxA (NRPS type1): adenylation selecting phenylalanine [Sequence-based prediction] - epimerase
Module 7 on pmxA (NRPS type1): condensation (DCL) - adenylation selecting leucine [Sequence-based prediction]
Module 8 on pmxA (NRPS type1): condensation (LCL) - adenylation selecting 2,4-diaminobutyric acid [Sequence-based prediction]
Module 9 on pmxA (NRPS type1): condensation (LCL) - adenylation selecting 2,4-diaminobutyric acid [Sequence-based prediction]
Module 11 on pmxB (NRPS type1): adenylation selecting threonine [Sequence-based prediction]

References: PMID 22195566